Possible Homo sapiens genes, matched automatically to the figure's text: IL16, ATM, RELA

Caption: HCMV-encoded agonists of the NFκB signaling pathway. HCMV encodes three cell surface proteins (US28, UL138 and UL144, shown in red) that can activate or enhance NFκB signaling. In addition, HCMV UL76 and IE1 can activate NFκB signaling through unknown mechanisms.
Paper: Modulation of the NFκb Signalling Pathway by Human Cytomegalovirus. Meaghan H Hancock, et al. Virology (Hyderabad). 2017 Aug;1(1):104. PMC5659363, F2
Pathway figure: HCMV-encoded agonists of the NFKB signaling pathway
